EC 2.4.1.300: cyanidin 3-O-glucoside 7-O-glucosyltransferase (acyl-glucose)

Class: Transferases (EC 2.-.-.-) > Glycosyltransferases (EC 2.4.-.-) > Hexosyltransferases (EC 2.4.1.-)
Reaction catalysed:
- 1-O-(4-hydroxy-3-methoxybenzoyl)-beta-D-glucose + cyanidin 3-O-beta-D-glucoside = cyanidin 3,7-di-O-beta-D-glucoside + vanillate
Rhea reactions: 1-O-(4-hydroxy-3-methoxybenzoyl)-beta-D-glucose + cyanidin 3-O-beta-D-glucoside = cyanidin 3,7-di-O-beta-D-glucoside + vanillate (RHEA:35431)
Comments:
- Isolated from the plant Delphinium grandiflorum (delphinium).
- Also acts on other anthocyanidins and with other acyl-glucose derivatives.
Pathways recorded on its proteins:
- Pigment biosynthesis; anthocyanin biosynthesis (1)

Swiss-Prot proteins (1 in 1 organisms):
- Delphinium grandiflorum (Siberian larkspur) (Delphinium sinense): AA7GT (E3W9M3)
